Target: WDR1
Organism: Homo sapiens
Identifier: O75083
Protein name: WD repeat-containing protein 1

Regulation collected from pathway and interaction resources:
AR (Androgen receptor) regulates transcription of WDR1 [HTRIdb; PMID 20610535]
hsa-miR-1250-5p targets the mRNA of WDR1 [miRTarBase; PMID 34044822]
Binding partners, no direction known: GRB2 [HINT, Lit-BM-17, SPIKE; PMID 12577067, 18624398, 17145710]; SKIC2 [HPRD, SPIKE; PMID 15231747, 16189514]

Intercellular roles and location: ecm, extracellular, intracellular
NetPath pathways: T Cell Receptor (TCR)